ST7L (Homo sapiens): relations recorded in Comparative Toxicogenomics Database
Gene-to-gene relations here were derived automatically, often by joining two papers through a shared chemical. They need not mean that one gene acts on the other.

ST7L has its expression controlled by NOG [PMID 27188386].
ST7L is affected by Arsenic [PMID 25304211]; N(alpha)-methyl-L-tryptophan [PMID 31054353]; acrolein [PMID 32699268]; all-trans-retinoic acid [PMID 33167477]; alpha-pinene [PMID 32699268]; bisphenol A [PMID 33670352]; copper(II) sulfate [PMID 19549813]; cyclosporin A [PMID 20106945]; cylindrospermopsin [PMID 24921660]; dorsomorphin [PMID 27188386]; doxorubicin [PMID 29803840]; gold molecular entity [PMID 34973136]; lead(0) [PMID 19921347]; nickel atom [PMID 24768652]; ozone [PMID 32699268]; phenylmercury acetate [PMID 26272509, 27188386]; quercetin [PMID 21632981]; sodium arsenite [PMID 28595984]; trichostatin A [PMID 24935251]; urethane [PMID 28818685]; valproic acid [PMID 23179753, 24383497, 24935251, 26272509, 27188386, 28001369 and 1 more]; volatile organic compound [PMID 32699268].